Complex: Flna-Hcn1-Pcdh15 complex
Organism: Mus musculus
Source: CORUM 5.0

Subunits:
Flna
Hcn1
Pcdh15